# OPALIN
Type: protein
Organism: Homo sapiens
Identifier: Q96PE5
Protein name: Opalin

Curated causal relations that act on it:
- SMO (Protein smoothened) up-regulates the quantity of OPALIN by transcriptional regulation (indirect).
  Evidence (PMID 35082605; Mus musculus; Non-canonical pathway (Gli1-indipendent): SMO/AMPK): We show that GSA-10 promotes Gli2 upregulation, MBP and MAL/OPALIN expression via Smo/AMPactivated Protein Kinase (AMPK) signaling, and efficiently increases the number of axonal contact/ensheathment for each oligodendroglial cell.